Hba-x (MGI:MGI:96019)
GO-CAM causal activity model. Organism: Mus musculus.

Annotated activities:
- Hba-x acts causally upstream of or within negative regulation of transcription by RNA polymerase II (occurs in erythrocyte; input Gata2) [mutant phenotype: PMID 7926723]
- Hba-x acts causally upstream of or within erythrocyte maturation (results in maturation of erythroid progenitor cell) [mutant phenotype: PMID 7926723]
- Hba-x acts causally upstream of or within negative regulation of transcription by RNA polymerase II (occurs in erythroid progenitor cell; input Gata2) [mutant phenotype: PMID 7926723]
- Hba-x acts causally upstream of or within negative regulation of transcription by RNA polymerase II (occurs in erythroid progenitor cell; input Myb) [mutant phenotype: PMID 7926723]
- Hba-x acts causally upstream of or within negative regulation of transcription by RNA polymerase II (occurs in erythrocyte; input Myb) [mutant phenotype: PMID 7926723]
- Hba-x acts causally upstream of or within erythrocyte maturation (results in maturation of erythrocyte) [mutant phenotype: PMID 7926723]